# hsa-miR-3191-3p

Organism: Mus musculus
Source: miRTarBase
Content: experimentally tested microRNA to target interactions; genes are those of the organism named

Weak evidence from HITS-CLIP聽, PMID 24038734 (1):
Tbc1d13
